MNXR134401: reaction in the MetaNetX namespace

Reaction: 3-cyano-L-alanine (MNXM1105116) = L-2,4-diaminobutanoate (MNXM840)
Not balanced or not checked.
Compounds:
- 3-cyano-L-alanine (MNXM1105116; chebi:77860), C4H6N2O2, charge 0, SMILES N#CC[C@H]([NH3+])C(=O)[O-]
- L-2,4-diaminobutanoate (MNXM840; chebi:58761), C4H11N2O2, charge 1, SMILES [NH3+]CC[C@H]([NH3+])C(=O)[O-]

The same reaction in each source database:
- ModelSEED rxn02793: 5 H+ + L-3-Cyanoalanine = L-2,4-Diaminobutyrate
